Integrated high-throughput analysis identifies super enhancers in metastatic castration-resistant prostate cancer
Integrated high-throughput analysis identifies super enhancers in metastatic castration-resistant prostate cancer. Jie Zeng, et al. Front Pharmacol. 2023;14:1191129. PMC10244677, F1

Study design and pathway diagram. (A) Study design. (B) Pathway diagram.

Possible Homo sapiens genes, matched automatically to the figure's text: AR, FKBP5, ARNT, TACC3, BRD4, BCR, NAV1
